SLC25A37 (Homo sapiens): relations recorded in Comparative Toxicogenomics Database
Gene-to-gene relations here were derived automatically, often by joining two papers through a shared chemical. They need not mean that one gene acts on the other.

SLC25A37 has its expression controlled by NOG [PMID 27188386]; PON1 [PMID 21673326]; PPARA [PMID 19710929]; TGFB1 [PMID 30165855].
SLC25A37 is affected by (-)-demecolcine [PMID 23649840]; 17beta-estradiol [PMID 30165855]; 17beta-hydroxy-5alpha-androstan-3-one [PMID 29581250]; 2-palmitoylglycerol [PMID 37199045]; Aflatoxin B2 alpha [PMID 30157460]; CD437 [PMID 12958071]; Copper [PMID 24690739]; FR900359 [PMID 37730182]; Selenium [PMID 19244175]; Vincristine [PMID 23649840]; Zinc deficiency [PMID 18356318]; acrolein [PMID 32699268]; aflatoxin B1 [PMID 28458013, 30157460]; all-trans-retinoic acid [PMID 17218384]; alpha-pinene [PMID 32699268]; aristolochic acid A [PMID 33212167]; atrazine [PMID 22378314]; avobenzone [PMID 31016361]; benzo[a]pyrene [PMID 26001963, 26238291, 27901495, 30453624, 35412187]; benzo[a]pyrene diol epoxide I [PMID 19150397, 20018196]; benzo[e]pyrene [PMID 30157460]; cobalt dichloride [PMID 19376846, 24386269]; cocaine [PMID 15009677, 16710320]; copper(II) sulfate [PMID 19549813]; coumarin [PMID 35688186].
SLC25A37 is affected by coumestrol [PMID 19167446]; crocidolite asbestos [PMID 24160326, 29279043, 29523930]; cyclosporin A [PMID 25562108]; disulfiram [PMID 24690739]; dorsomorphin [PMID 27188386]; entinostat [PMID 26272509, 27188386]; ethanol [PMID 35412187]; ethyl methanesulfonate [PMID 23649840]; heroin [PMID 16710320]; methapyrilene [PMID 30157460]; methyl methanesulfonate [PMID 23649840]; ozone [PMID 32699268]; paracetamol [PMID 21420995]; pirinixic acid [PMID 19710929]; polychlorobiphenyl [PMID 21334430]; potassium chromate [PMID 22714537]; rotenone [PMID 29955902]; sodium arsenite [PMID 22714537, 29319823]; sunitinib [PMID 31533062]; valproic acid [PMID 24935251, 29154799]; volatile organic compound [PMID 32699268].